Proposed mechanism of CD4+ T cell priming after Leishmania major infection
The Importance of CD11b+ Dendritic Cells in CD4+ T Cell Activation In Vivo. Akiko Iwasaki. J Exp Med. 2003 Jul 21;198(2):185-190. PMC2194080, Figure 1

A proposed mechanism of CD4+ T cell priming after Leishmania major infection. Infectious metacyclic promastigotes are introduced into the dermis of the host by the bite of a sandfly or through needle inoculation. The promastigotes are taken up by skin dermal macrophages, within which the parasite can replicate in the form of amastigotes. Amastigotes released from ruptured macrophages can infect nearby dermal DCs, which results in the activation of dermal DCs and release of factors such as IL-1 and IL-12. In the case of needle injection of a large number of promastigotes (105–107), the promastigotes can be taken up by the dermal DCs and processed for MHC class II presentation. Either the amastigote-infected dermal DCs (following sandfly bite) or promastigote-loaded dermal DCs (after needle injection of >105 parasite) migrate to the draining LNs and enter the T cell area to present parasite antigens to CD4+ T cells in the context of MHC class II (reference ). Langerhans cells infected with the parasite may also migrate to the draining LNs but whether they present parasite antigens and induce CD4+ T cell activation needs to be further elucidated. IL-1 secreted from the DCs promotes Th1 differentiation of the antigen-specific T cells in several mutually nonexclusive ways: (a) IL-1 may facilitate the migration of dermal DCs from the site of infection to the draining LNs (reference ), (b) IL-1 may induce activation of DCs through signaling of their IL-1RI/IL-1RAcP complex via the MyD88 pathway, and (c) IL-1 may directly activate CD4+ T cells leading to their Th1 differentiation. Signaling of IL-1RI on DCs may lead to increase in the expression levels of costimulatory molecules and release of cytokines such as IL-12 and IL-18. Alternatively, a separate microbial stimulus present on Leishmania parasite may trigger the secretion of IL-12, which is enhanced by the concomitant IL-1 signaling. In the resistant strains, this IL-1 production from DCs is optimal, leading to the activation of CD4+ T cells to secrete IFN-γ (references and ). In contrast, IL-1 secretion from DCs is reduced in the susceptible strains, leading to suboptimal DC activation and Th2 differentiation (references and ). Factors other than IL-1 likely also contribute to the intrinsic differences between the CD11b+ DCs of the susceptible and the resistant strains, such as differences in the expression of costimulatory molecules (reference ), other cytokines, chemokine/chemokine receptors, and perhaps TLRs.

Possible Homo sapiens genes, matched automatically to the figure's text: EPCAM, MYD88, CD4
